LINC02365 (Homo sapiens): relations recorded in Comparative Toxicogenomics Database

LINC02365 is affected by Aflatoxin B2 alpha [PMID 30157460]; aflatoxin B1 [PMID 30157460]; aristolochic acid A [PMID 33212167]; benzo[e]pyrene [PMID 30157460]; leflunomide [PMID 28988120]; methapyrilene [PMID 30157460].